Caption: Signaling pathways involved in EndoMT. The diagram shows the numerous putative pathways that may participate in the EndoMT process and may be involved in SSc pathogenesis. One central pathway initiated following ligand-binding activation of the Smad-independent TGF-β pathway causes phosphorylation of GSK-3β mediated by PKC-δ and the c-Abl nonreceptor kinase. Phosphorylation of GSK-3β at serine 9 (ser9) causes its inhibition which then allows Snail-1 to enter the nucleus. Nuclear accumulation of Snail-1 results in marked stimulation of Snail-1 expression which then leads to acquisition of the myofibroblast phenotype with stimulation of α-SMA. The inhibition of GSK-3β ser9 phosphorylation by specific inhibition of PKC-δ or c-Abl activity allows GSK-3β to phosphorylate Snail-1 targeting it for proteosomal degradation and thus effectively abolishes the acquisition of the myofibroblastic phenotype and the fibrotic response. Other pathways such as those involving ET-1, Wnt, NOTCH, hypoxia, and cellular stress responses may also participate although the molecular events have not been fully elucidated. Modified from Piera-Velazquez and Jimenez [].
Paper: Role of Endothelial to Mesenchymal Transition in the Pathogenesis of the Vascular Alterations in Systemic Sclerosis. Sergio A. Jimenez. ISRN Rheumatol. 2013;2013:835948. PMC3794556, F3
Pathway figure: Signaling pathways involved in EndoMT
